cyanophycin metabolism

Organisms with evidence: Geminocystis herdmanii PCC 6308, Synechocystis sp. PCC 6803, Thermosynechococcus vestitus BP-1
Source: MetaCyc
The source copy stores no step order; order and directions below are inferred from shared metabolites.

Reactions in order:
1. cyanophycin primer + L-aspartate + ATP => cyanophycin primer-L-aspartate + ADP + phosphate + H+ (EC 6.3.2.29; RXN-13439)
   enzyme: cyanophycin primer:L-aspartate ligase [Geminocystis herdmanii], encoded by cphA (P56947)
   follows step 4
2. cyanophycin primer-L-aspartate + L-arginine + ATP => cyanophycin + ADP + phosphate (EC 6.3.2.30; RXN-13440)
   enzyme: cyanophycin primer-L-aspartate:L-arginine ligase [Geminocystis herdmanii], encoded by cphA (P56947)
   follows step 4
3. cyanophycin + H2O => [L-Asp(4-L-Arg)] dipeptide (EC 3.4.15.6; 3.4.15.6-RXN)
   enzyme: cyanophycinase [Synechocystis sp. PCC 6803], encoded by cphB (slr2001)
   follows step 5
4. [L-Asp(4-L-Arg)] dipeptide + H2O => L-aspartate + L-arginine (EC 3.4.19.5; RXN-21711)
   enzyme: isoaspartyl peptidase, gene not recorded
5. [cyanophycin]-L-aspartate + L-arginine + ATP => cyanophycin + ADP + phosphate (EC 6.3.2.30; 6.3.2.30-RXN)
   enzyme: cyanophycin synthase (L-arginine-adding) [Thermosynechococcus elongatus], encoded by CphA (B9A0M2)
   enzyme: cyanophycin synthase [Geminocystis herdmanii], encoded by cphA (P56947)
   follows step 6
6. cyanophycin + L-aspartate + ATP => [cyanophycin]-L-aspartate + ADP + phosphate (EC 6.3.2.29; 6.3.2.29-RXN)
   enzyme: cyanophycin synthase [Geminocystis herdmanii], encoded by cphA (P56947)
   enzyme: cyanophycin synthase (L-aspartate-adding) [Thermosynechococcus elongatus], encoded by CphA (B9A0M2)
   follows step 2, 4

Genes (3): cphA, cphB, CphA

Identifier: PWY-7052
Pathway class: Storage Compound Biosynthesis
Expected taxonomic range: Bacteria
Key reactions: cyanophycin synthase (L-arginine-adding); cyanophycin synthase (L-aspartate-adding)
